Reaction: benzoyl-CoA + (E)-cinnamate + 1-piperideine = CoA + Lobelanine
Not balanced or not checked.

The same reaction in each source database:
- KEGG: Piperideine + trans-Cinnamate + Benzoyl-CoA <=> Lobelanine + CoA
- ModelSEED: (E)-Cinnamate + Benzoyl-CoA + Piperideine = CoA + Lobelanine

Names: R08423

Source identifiers: KEGG R08423, ModelSEED rxn12073
MetaNetX MNXR111968
